S-nitrosylation in TNF superfamily signaling pathway: Implication in cancer
S-nitrosylation in TNF superfamily signaling pathway: Implication in cancer. Stéphanie Plenchette, et al. Redox Biol. 2015 Dec;6:507-515. PMC4600855
